A KEGG ortholog group

Diseases
  Asphyxiating thoracic dystrophy (H00751)
  Short-rib thoracic dysplasia (H02157)

Functional classification
  KEGG Orthology (KO) > Brite Hierarchies > Protein families: signaling and cellular processes > Cilium and associated proteins
  Cilium and associated proteins > Primary cilia and associated proteins > Intraflagellar transport (IFT) complex B2

This ortholog is intraflagellar transport protein 80.
KEGG ortholog K19678
Symbol: IFT80

Genes in model organisms
  Homo sapiens (human): IFT80
  Mus musculus (house mouse): Ift80
  Drosophila melanogaster (fruit fly): Oseg5
  Caenorhabditis elegans (nematode): che-2
  Rattus norvegicus (rat): Ift80
  Danio rerio (zebrafish): ift80

References
  Beales PL et al. IFT80, which encodes a conserved intraflagellar transport protein, is mutated in Jeune asphyxiating thoracic dystrophy. Nat Genet 39:727-9 (2007) doi:10.1038/ng2038
